Salb-GEM: Lipopolysaccharide biosynthesis
Organism: Streptomyces albus J1074
1 reaction and 1 gene.
The model file names no subsystems; reactions are grouped by the subsystem or pathway that their identifiers have in BiGG, VMH, KEGG or MetaCyc, so a group may be only a fragment of its pathway.

1. ATP:D-glycero-beta-D-manno-heptose 1-phosphate adenylyltransferase (GMHEPAT), EC 2.7.7.70
   ATP + D-glycero-beta-D-manno-Heptose 1-phosphate <=> Diphosphate + ADP-D-glycero-beta-D-manno-heptose  (cytoplasm)
   Genes: XNR_5587
   Note: Additional reactions based on new genes from KEGG